Thiamine-phosphate pyrophosphorylase (thiE, b3993, UniProt P30137); also called TMP pyrophosphorylase, TMP-PPase, Thiamine-phosphate synthase

Organism: Escherichia coli K-12 MG1655
EC: 2.5.1.3
General function: Involved in catalytic activity
Specific function: Condenses 4-methyl-5-(beta-hydroxyethyl)thiazole monophosphate (THZ-P) and 2-methyl-4-amino-5-hydroxymethyl pyrimidine pyrophosphate (HMP-PP) to form thiamine monophosphate (TMP)

Reactions
4-amino-2-methyl-5-diphosphomethylpyrimidine + 2-((2R,5Z)-2-Carboxy-4-methylthiazol-5(2H)-ylidene)ethyl phosphate + 2 Hydrogen ion + 2-Methyl-4-amino-5-hydroxymethylpyrimidine diphosphate => Thiamine monophosphate + Carbon dioxide + diphosphate + Pyrophosphate
2-[(2R,5Z)-(2-carboxy-4-methylthiazol-5(2H)-ylidene]ethyl phosphate + 2-Methyl-4-amino-5-hydroxymethylpyrimidine diphosphate + Hydrogen ion => Thiamine monophosphate + Carbon dioxide + Pyrophosphate

Metabolites
2-((2R,5Z)-2-Carboxy-4-methylthiazol-5(2H)-ylidene)ethyl phosphate; 2-Methyl-4-amino-5-hydroxymethylpyrimidine diphosphate; 4-Methyl-5-(2-phosphoethyl)-thiazole; Carbon dioxide; Hydrogen ion; Pyrophosphate; Thiamine monophosphate

Gene Ontology
Function: catalytic activity; thiamin-phosphate diphosphorylase activity; transferase activity; transferase activity, transferring alkyl or aryl (other than methyl) groups
Process: cellular aromatic compound metabolic process; cellular metabolic process; metabolic process; thiamin and derivative metabolic process; thiamin biosynthetic process; thiamin metabolic process

References
PMID 8265357, PMID 9278503, PMID 16738553, PMID 10082377, PMID 8432721